Target family: Other PEK family kinases
Class: enzyme

Members:
- eukaryotic translation initiation factor 2 alpha kinase 1: EIF2AK1 (eukaryotic translation initiation factor 2 alpha kinase 1)
- eukaryotic translation initiation factor 2 alpha kinase 2: EIF2AK2 (eukaryotic translation initiation factor 2 alpha kinase 2)